Organism: Caulobacter vibrioides (strain ATCC 19089 / CIP 103742 / CB 15) (Caulobacter crescentus)

Member: Anhydro-N-acetylmuramic acid kinase, gene anmK (CC_1869), UniProt Q9A757, EC 2.7.1.170
  1,6-anhydro-N-acetyl-beta-muramate + ATP + H2O = N-acetyl-D-muramate 6-phosphate + ADP + H(+) [RHEA:24952]
  Evidence for the pathway: by sequence model

Pathway: 1,6-anhydro-N-acetylmuramate degradation (amino-sugar metabolism) in Caulobacter vibrioides (strain ATCC 19089 / CIP 103742 / CB 15) (Caulobacter crescentus).
